superpathway of anaerobic sucrose degradation

25 reactions in ModelSEED biochemistry, ordered through shared intermediates.

1. UTP:alpha-D-glucose-1-phosphate uridylyltransferase (rxn00213): UTP + H+ + Glucose-1-phosphate <=> PPi + UDP-glucose. EC 2.7.7.9; dG'0 0.7 +/- 0.4 kcal/mol (openTECR)
2. 2-phospho-D-glycerate hydro-lyase (phosphoenolpyruvate-forming) (rxn00459): 2-Phospho-D-glycerate <=> H2O + Phosphoenolpyruvate. EC 4.2.1.11; dG'0 -0.8 +/- 0.3 kcal/mol (openTECR)
3. ATP:pyruvate,water phosphotransferase (rxn00147): H2O + ATP + Pyruvate <=> Phosphate + AMP + Phosphoenolpyruvate + 2 H+. EC 2.7.9.2; dG'0 -2.5 +/- 0.0 kcal/mol (openTECR)
4. ATP:pyruvate 2-O-phosphotransferase (rxn00148): ATP + Pyruvate <=> ADP + Phosphoenolpyruvate + H+. EC 2.7.1.40; dG'0 4.7 +/- 1.1 kcal/mol (openTECR)
5. (S)-Lactate:NAD+ oxidoreductase (rxn00499): NAD + L-Lactate <=> NADH + Pyruvate + H+. EC 1.1.1.27; dG'0 4.8 +/- 1.3 kcal/mol (openTECR)
6. pyruvate carboxy-lyase (acetaldehyde-forming) (rxn00168): Pyruvate + H+ => CO2 + Acetaldehyde. EC 4.1.1.1; dG'0 -3.5 +/- 1.2 kcal/mol (Group contribution)
7. ethanol:NAD+ oxidoreductase (rxn00543): NAD + Ethanol <=> NADH + H+ + Acetaldehyde. EC 1.1.1.1, 1.1.1.71; dG'0 4.6 +/- 2.1 kcal/mol (openTECR)
8. alpha-D-Glucose 1-phosphate 1,6-phosphomutase (rxn00704): Glucose-1-phosphate <=> D-glucose-6-phosphate. EC 5.4.2.2, 5.4.2.5; dG'0 -1.7 +/- 0.6 kcal/mol (openTECR)
9. Glucose 6 Phosphate Isomerase (rxn33838): D-glucose-6-phosphate <=> beta-D-Fructose 6-phosphate. EC 5.3.1.9; dG'0 0.7 +/- 0.3 kcal/mol (openTECR)
10. ATP:D-fructose-6-phosphate 1-phosphotransferase (rxn15493): ATP + beta-D-Fructose 6-phosphate <=> ADP + H+ + beta-D-Fructose 1,6-bisphosphate. EC 2.7.1.11; dG'0 -4.7 +/- 0.7 kcal/mol (openTECR)
11. beta-D-fructose-1,6-bisphosphate D-glyceraldehyde-3-phosphate-lyase (glycerone-phosphate-forming) (rxn15116): beta-D-Fructose 1,6-bisphosphate <=> Glycerone-phosphate + Glyceraldehyde3-phosphate. EC 4.1.2.13; dG'0 5.6 +/- 0.5 kcal/mol (openTECR)
12. D-glyceraldehyde-3-phosphate aldose-ketose-isomerase (rxn00747): Glyceraldehyde3-phosphate <=> Glycerone-phosphate. EC 5.3.1.1; dG'0 -1.9 +/- 0.1 kcal/mol (openTECR)
13. 2-Phospho-D-glycerate 2,3-phosphomutase (rxn01106): 2-Phospho-D-glycerate <=> 3-Phosphoglycerate. EC 5.4.2.1, 5.4.2.11, 5.4.2.12; dG'0 -1.4 +/- 0.2 kcal/mol (openTECR)
14. ATP:3-phospho-D-glycerate 1-phosphotransferase (rxn01100): ATP + 3-Phosphoglycerate <=> ADP + 1,3-Bisphospho-D-glycerate. EC 2.7.2.3; dG'0 4.9 +/- 0.3 kcal/mol (openTECR)
15. D-glyceraldehyde-3-phosphate:NAD+ oxidoreductase (phosphorylating) (rxn00781): NAD + Phosphate + Glyceraldehyde3-phosphate <=> NADH + H+ + 1,3-Bisphospho-D-glycerate. EC 1.2.1.12, 1.2.1.59; dG'0 0.5 +/- 0.6 kcal/mol (openTECR)
16. beta-D-Glucose 6-phosphate ketol-isomerase (rxn02380): beta-D-Glucose 6-phosphate <=> D-fructose-6-phosphate. EC 5.3.1.9; dG'0 0.7 +/- 0.3 kcal/mol (openTECR)
17. ATP:D-fructose 6-phosphotransferase (rxn15435): ATP + beta-D-Fructose <=> ADP + H+ + beta-D-Fructose 6-phosphate. EC 2.7.1.1, 2.7.1.4; dG'0 -3.8 +/- 1.5 kcal/mol (dGPredictor)
18. glucose-6-phosphate isomerase (rxn20522): beta-D-Glucose 6-phosphate <=> beta-D-Fructose 6-phosphate. EC 5.3.1.9; dG'0 0.7 +/- 0.3 kcal/mol (openTECR)
19. beta-D-Fructose 1,6-bisphosphate 1-phosphohydrolase (rxn15494): H2O + beta-D-Fructose 1,6-bisphosphate <=> Phosphate + beta-D-Fructose 6-phosphate. EC 3.1.3.11; dG'0 -2.7 +/- 1.1 kcal/mol (openTECR)
20. UDPG pyrophosphorylase (rxn19777): UTP + H+ + Glucose-1-phosphate <=> PPi + UDP-GLUCOSE. EC 2.7.7.9; dG'0 0.7 +/- 0.4 kcal/mol (openTECR)
21. UDP-glucose-fructose glucosyltransferase (rxn27256): UDP-GLUCOSE + beta-D-Fructose <=> UDP + H+ + Sucrose. EC 2.4.1.13; dG'0 -1.0 +/- 1.1 kcal/mol (openTECR)
22. sucrose-UDP glucosyltransferase (rxn37266): UDP-glucose + beta-D-Fructose <=> UDP + H+ + Sucrose. EC 2.4.1.13; dG'0 -1.0 +/- 1.1 kcal/mol (openTECR)
23. phosphoglucose mutase (rxn20583): Glucose-1-phosphate <=> alpha-D-Glucose 6-phosphate. EC 5.4.2.2; dG'0 -1.7 +/- 0.6 kcal/mol (openTECR)
24. unnamed reaction (rxn41481): Phosphate + AMP + 2 H+ => H2O + ATP + Pyruvate. EC 2.7.9.2; dG'0 -286.3 +/- 1.5 kcal/mol (dGPredictor)
25. unnamed reaction (rxn47178): ADP + H+ => ATP + Pyruvate. dG'0 -293.0 +/- 1.5 kcal/mol (dGPredictor)

Classes: Sucrose Degradation; Sugar Degradation; Carbohydrate Degradation; Degradation/Utilization/Assimilation

Contains: acetaldehyde biosynthesis I; acetaldehyde biosynthesis II; D-sorbitol biosynthesis I; glycolysis I (from glucose 6-phosphate); glycolysis II (from fructose 6-phosphate); pyruvate fermentation to ethanol II; pyruvate fermentation to lactate; sucrose degradation II (sucrose synthase); UDP-α-D-glucose biosynthesis I